The Oncogenic Action of Fumarate (SMP0002295, PW002363)

Organism: Homo sapiens
Category: Metabolite Pathway / Disease

Description
Hypoxia-inducible factor In many tumours, oxygen availability becomes limited (hypoxia) very quickly during cancer development. The major regulator of the response to hypoxia is the HIF transcription factor. Under normal oxygen levels, the protein levels of HIF alpa is very low due to constant degradation, mediated by a sequence of post-translational modification events catalyzed by the enzymes PHD1,2 and 3, (also known as EglN2,1 and 3). Under hypoxic conditions, HIF alpha escapes hydroxylation and degration. Fumarate hydratase (FH) is a housekeeping gene, but mutations in this gene allows for fumarate to accumulate and cross the mitochondrial barrier through a dicarboxylate carrier. Once in the cytosol, it inhibits the activity of the PHD1,2 and 3 since it is chemically similar to succinate. Having a double bond in the centre of the dicarboxylic acid, fumarate is a rigid molecule compared to succinate making it a probable possibility for fumarate to interacts better with PHDs.

Reactions and transport
1. Transport: Pyruvic acid [Cytosol] => Pyruvic acid [Mitochondrial Matrix]; transporter: Mitochondrial pyruvate carrier 1 (MPC1)
2. Pyruvic acid + Adenosine triphosphate + Hydrogen carbonate => Oxalacetic acid + Phosphate + Adenosine diphosphate; catalysed by Pyruvate carboxylase, mitochondrial (PC); EC 6.4.1.1; in Mitochondrial Matrix
3. Pyruvic acid + Coenzyme A + NAD => Acetyl-CoA + Carbon dioxide + NADH; catalysed by Pyruvate dehydrogenase complex (DLAT, PDHB, DLD, PDHA1); EC 1.2.4.1; in Mitochondrial Matrix
4. Acetyl-CoA + Water + Oxalacetic acid => Coenzyme A + Citric acid; catalysed by Citrate synthase, mitochondrial (CS); EC 2.3.3.1; in Mitochondrial Matrix
5. Citric acid <=> Water + cis-Aconitic acid; catalysed by Aconitate hydratase, mitochondrial (ACO2); EC 4.2.1.3; in Mitochondrion
6. Water + cis-Aconitic acid <=> Isocitric acid; catalysed by Aconitate hydratase, mitochondrial (ACO2); EC 4.2.1.3; in Mitochondrion
7. NADP + Isocitric acid => Oxoglutaric acid + NADPH; catalysed by Isocitrate dehydrogenase [NADP], mitochondrial (IDH2); EC 1.1.1.42
8. Oxoglutaric acid + NADPH => NADP + 2-Hydroxyglutarate; catalysed by NADP+-specific isocitrate dehydrogenase (IDH1)
9. Oxoglutaric acid + NADPH => NADP + 2-Hydroxyglutarate; catalysed by mutant Isocitrate dehydrogenase 2 [NADP], mitochondrial (IDH2)
10. Oxygen + Oxoglutaric acid + L-Proline => 4-Hydroxyproline + Carbon dioxide + Succinic acid; catalysed by prolyl hydroxylase (EGLN3, EGLN2, EGLN1); EC 1.14.11.29; in Cytoplasm
11. Succinic acid + Coenzyme Q10 + FAD <=> Fumaric acid + QH2 + FADH; catalysed by Succinate dehydrogenase (SDHA, SDHD, SDHB, SDHC); EC 1.3.5.1
12. Transport: Fumaric acid [Mitochondrial Inner Membrane] => Fumaric acid [Cytosol]; transporter: Mitochondrial dicarboxylate carrier (SLC25A10)
13. Water + Fumaric acid => Malic acid; catalysed by Fumarate hydratase, mitochondrial (FH); EC 4.2.1.2
14. Coenzyme A + Oxoglutaric acid + NAD => Succinyl-CoA + Carbon dioxide + NADH + Hydrogen Ion; catalysed by Oxoglutarate dehydrogenase complex (DHTKD1, DLST, DLD); EC 1.2.4.2; in Mitochondrial Matrix
15. Succinyl-CoA + Phosphate + Guanosine diphosphate <=> Succinic acid + Coenzyme A + Guanosine triphosphate; catalysed by Succinyl-CoA ligase (SUCLG2, SUCLG1); in Mitochondrial Matrix
16. NADP + Isocitric acid <=> Oxoglutaric acid + NADPH; catalysed by Isocitrate dehydrogenase [NADP] cytoplasmic (IDH1)
17. Isocitric acid + NAD => Carbon dioxide + Oxoglutaric acid + NADH + Hydrogen Ion; catalysed by Isocitrate dehydrogenase (IDH3G, IDH3B, IDH3A); EC 1.1.1.41; in Mitochondrial Matrix
18. Citric acid => Isocitric acid; catalysed by Cytoplasmic aconitate hydratase (ACO1); EC 4.2.1.3
19. L-Malic acid + NAD <=> Oxalacetic acid + NADH + Hydrogen Ion; in Mitochondrial Matrix

Linked pathways
Glycolysis (SMP0000040) via Pyruvic acid; Mitochondrial Electron Transport Chain (SMP0000355) via FADH

Proteins
Mitochondrial pyruvate carrier 1 (MPC1, Q9Y5U8); Succinate dehydrogenase [ubiquinone] flavoprotein subunit, mitochondrial (SDHA, P31040); Isocitrate dehydrogenase [NADP], mitochondrial (IDH2, P48735); mutant Isocitrate dehydrogenase 2 [NADP], mitochondrial (IDH2, H0YLL5); NADP+-specific isocitrate dehydrogenase (IDH1, Q9H302); Succinate dehydrogenase [ubiquinone] cytochrome b small subunit, mitochondrial (SDHD, O14521); Succinate dehydrogenase cytochrome b560 subunit, mitochondrial (SDHC, Q99643); Pyruvate dehydrogenase E1 component subunit beta, mitochondrial (PDHB, P11177); Pyruvate carboxylase, mitochondrial (PC, P11498); Aconitate hydratase, mitochondrial (ACO2, Q99798); Cytoplasmic aconitate hydratase (ACO1, P21399); Dihydrolipoyllysine-residue succinyltransferase component of 2-oxoglutarate dehydrogenase complex, mitochondrial (DLST, P36957); Succinyl-CoA ligase [GDP-forming] subunit beta, mitochondrial (SUCLG2, Q96I99); Succinyl-CoA ligase [ADP/GDP-forming] subunit alpha, mitochondrial (SUCLG1, P53597); Isocitrate dehydrogenase [NAD] subunit alpha, mitochondrial (IDH3A, P50213); Isocitrate dehydrogenase [NADP] cytoplasmic (IDH1, O75874); Isocitrate dehydrogenase [NAD] subunit gamma, mitochondrial (IDH3G, P51553); Isocitrate dehydrogenase [NAD] subunit beta, mitochondrial (IDH3B, O43837); Mitochondrial dicarboxylate carrier (SLC25A10, Q9UBX3); Egl nine homolog 2 (EGLN2, Q96KS0); Egl nine homolog 3 (EGLN3, Q9H6Z9); Fumarate hydratase, mitochondrial (FH, P07954); Egl nine homolog 1 (EGLN1, Q9GZT9); Probable 2-oxoglutarate dehydrogenase E1 component DHKTD1, mitochondrial (DHTKD1, Q96HY7); Pyruvate dehydrogenase E1 component subunit alpha, somatic form, mitochondrial (PDHA1, P08559); Citrate synthase, mitochondrial (CS, O75390); Dihydrolipoyllysine-residue acetyltransferase component of pyruvate dehydrogenase complex, mitochondrial (DLAT, P10515); Dihydrolipoyl dehydrogenase, mitochondrial (DLD, P09622); Succinate dehydrogenase [ubiquinone] iron-sulfur subunit, mitochondrial (SDHB, P21912)

Metabolites
2-Hydroxyglutarate; 4-Hydroxyproline; Acetyl-CoA; Adenosine diphosphate; Adenosine triphosphate; Carbon dioxide; Citric acid; Coenzyme A; Coenzyme Q10; FAD; FADH; Fumaric acid; Guanosine diphosphate; Guanosine triphosphate; Hydrogen Ion; Hydrogen carbonate; Isocitric acid; L-Malic acid; L-Proline; Malic acid; NAD; NADH; NADP; NADPH; Oxalacetic acid; Oxoglutaric acid; Oxygen; Phosphate; Pyruvic acid; QH2; Succinic acid; Succinyl-CoA; Water; cis-Aconitic acid

References
PMID 16892081, PMID 23812428, PMID 22866264, PMID 2227443, PMID 2748588, PMID 3034892, PMID 2323578, PMID 1702713, PMID 2376596, PMID 16554811, PMID 3174635, PMID 3191998, PMID 8406489, PMID 3693355, PMID 3278312, PMID 9809442, PMID 12549038